Organism: Vibrio angustum S14
Source: RegPrecise 3
Regulator type: Transcription factor
Regulation mode: repressor (activator)
Size: 8 genes in 6 operons
Method: comparative genomics reconstruction; positions are relative to the first gene's start codon

Regulated operons:
Operon fabA
  Sites: AACTGGTTTGTCCAGAA at -89 (score 4.6); AACTGATCCGAGTTGTT at -74 (score 3.6)
  fabA (VAS14_02868): 3-hydroxydecanoyl-[acyl-carrier-protein] dehydratase (EC 4.2.1.60)
Operon fadI-fadJ
  Site: GTGAGGTCTGACCTCTA at -71 (score 4.3)
  fadI (VAS14_17336): 3-ketoacyl-CoA thiolase (EC 2.3.1.16)
  fadJ (VAS14_17341): Enoyl-CoA hydratase (EC 4.2.1.17)
Operon fadL
  Site: CACTGGTCAGATTTGAT at -107 (score 4.6)
  fadL (VAS14_17316): Long-chain fatty acid transport protein
Operon fadH
  Site: TACTGGTCAGACCATAA at -37 (score 5.2)
  fadH (VAS14_05978): 2,4-dienoyl-CoA reductase [NADPH] (EC 1.3.1.34)
Operon fadE2
  Site: AAGTGGTAAGACCTCTT at -155 (score 5.3)
  fadE2 (VAS14_00423): Acyl-CoA dehydrogenase, short-chain specific (EC 1.3.99.2)
Operon fadB-fadA
  Site: AACAGGTCAAACCAGTT at -63 (score 5.5)
  fadB (VAS14_22297): Enoyl-CoA hydratase (EC 4.2.1.17)
  fadA (VAS14_22302): 3-ketoacyl-CoA thiolase (EC 2.3.1.16)

Regulon: FadR regulon
Biological process: Fatty acid degradation
Effector: Palmitoyl-CoA; Oleoyl-CoA
Regulator family: GntR/Others
Regulator locus tag: VAS14_06058
Regulog: FadR - Vibrionales
